Disease: Fabry disease
KEGG disease H00125
Also called: Anderson-Fabry disease
Category: Inherited metabolic disorder, Lysosomal disease

Fabry disease is an X-linked lysosomal storage disorder caused by deficient alpha-galactosidase A activity. Symptoms arise because of accumulation of glycosphingolipids -mainly globotriaosylceramide- in multiple organs. Fabry disease affects almost all organs. The most serious complications involve the kidneys, heart, and central nervous system. In contrast to many X-linked diseases, female heterozygotes cannot be considered merely carriers of the mutation. All of the signs and symptoms found in males with Fabry disease also have been reported in females.

## Genes
GLA (galactosidase alpha)

## Pathways
Sphingolipid metabolism (hsa00600)
Lysosome (hsa04142)

## Networks
Sphingolipid degradation (nt06014)

## Drugs
Agalsidase alfa
Agalsidase beta
Pegunigalsidase alfa
Migalastat hydrochloride (GLA variant)

## Parent group
Sphingolipidosis
Lysosomal storage disease

## Classification
Human diseases in ICD-11 classification > 05 Endocrine, nutritional or metabolic diseases > Metabolic disorders > Inborn errors of metabolism > 5C56  Lysosomal diseases
Pathway-based classification of diseases > Lipid/glycolipid metabolism > nt06014  Sphingolipid degradation

## Cross-references
ICD-11: 5C56.01
ICD-10: E75.2
MeSH: D000795
OMIM: 301500

## References
Heese BA. Current strategies in the management of lysosomal storage diseases. Semin Pediatr Neurol 15:119-26 (2008) doi:10.1016/j.spen.2008.05.005
Zarate YA and Hopkin RJ. Fabry's disease. Lancet 372:1427-35 (2008) doi:10.1016/S0140-6736(08)61589-5
Kolter T and Sandhoff K. Sphingolipid metabolism diseases. Biochim Biophys Acta 1758:2057-79 (2006) doi:10.1016/j.bbamem.2006.05.027
Wenger DA et al. Insights into the diagnosis and treatment of lysosomal storage diseases. Arch Neurol 60:322-8 (2003) doi:10.1001/archneur.60.3.322
Schiffmann R. Fabry disease. Pharmacol Ther 122:65-77 (2009) doi:10.1016/j.pharmthera.2009.01.003
Moller AT and Jensen TS. Neurological manifestations in Fabry's disease. Nat Clin Pract Neurol 3:95-106 (2007) doi:10.1038/ncpneuro0407
